CYP27B1 deficiency
KEGG variant 1594v1, Homo sapiens
Type: Loss of function
Gene: CYP27B1  cytochrome P450 family 27 subfamily B member 1

Variations:
* mutations; OmimVar: 609506

Networks:
* Cholesterol biosynthesis (nt06034)

Diseases:
* Vitamin D-dependent rickets (H01143)

References:
* Yamamoto K et al. Identification of the amino acid residue of CYP27B1 responsible for binding of 25-hydroxyvitamin D3 whose mutation causes vitamin D-dependent rickets type 1. J Biol Chem 280:30511-6 (2005) doi:10.1074/jbc.M505244200
